Pathway figure: Consensus around the TLR4 signaling pathway in three major pathway databases
Paper: A Computational Approach for Mapping Heme Biology in the Context of Hemolytic Disorders. Farah Humayun, et al. Front Bioeng Biotechnol. 2020;8:74. PMC7069124, F3
Candidate Homo sapiens genes, from OCR of the figure and alias matching: TLR4, MAP2K3, MAPK4, CHUK, TIRAP, 100187907
Candidate Mus musculus genes, from OCR of the figure and alias matching: Tlr4, Map2k3, Mapk4, Chuk, Tirap, tp

Caption: Consensus around the TLR4 signaling pathway in three major pathway databases. TLR4 signaling pathway visualization of KEGG (A), Reactome (B), and WikiPathways (C). (D) Superimposing TLR4 signaling pathway from KEGG, Reactome and WikiPathways. Each color corresponds to the presence of the given node in one or multiple databases (see Legend). MyD88, TAK1, IKK complex, MAP kinases, TNF, NF-κB, TRIF and IRF3 emerged in all three databases and also in HemeKG. KEGG and Reactome showed identical representations of the TLR4 pathway whereas WikiPathways was different in a way that nuclear NF-κB activates INPP5D-IRAK3 (inositol polyphosphate-5-phosphatase D IL1 receptor associated kinase 3) complex which inhibits the activity of IRAK1/IRAK4 (IL1 receptor associated kinase 1/4).
